Simplified divergence of sterol biosynthesis and metabolism in mammals, plants, and other eukaryotes (left) versus nematodes (right)
Worming our way toward multiple evolutionary origins of convergent sterol pathways. Sylvain Darnet, et al. J Lipid Res. 2020 Feb;61(2):129-132. PMC6997599, F2

Simplified divergence of sterol biosynthesis and metabolism in mammals, plants, and other eukaryotes (left) versus nematodes (right). De novo synthesis of cholesterol (cholest-5-en-3β-ol) from acetyl-CoA through the mevalonate pathway proceeds via several isoprenoid and sterol intermediates [left; reviewed in ()]. In this conventional pathway, lophenol (4α-methyl-cholest-7-en-3β-ol) is converted to cholesterol by enzymes a to e. Sterol-C24-methyltransferases (SMTs) when active in this pathway allow the production of 24-alkyl-sterols such as campesterol, bearing a 24-methyl side chain (highlighted in green). Pathway end-products are the precursors of bioactive oxygenated derivatives; e.g., 25-hydroxycholesterol produced from cholesterol, or castasterone, a brassinosteroid plant hormone derived from campesterol. a, sterol 4-methyl oxidase; b, 4-carboxysterol decarboxylase; c, sterone-∆3-reductase; d, sterol-∆5-desaturase; e, sterol-∆7-reductase. Alternatively (right), in nematodes such as C.elegans, lophenol is synthesized from dietary cholesterol in their environment [see ()]. Successive putative or demonstrated enzymes are: e’, cholesterol-∆7-dehydrogenase (DAF36); d’, sterol dehydrogenase (DHS16); c’, sterol-∆4-reductase; b’, sterol-4-methyltransferase or 4-SMT; a’, sterone-∆3-reductase. The 3-oxo-sterol substrate of the 4-SMT is also a precursor of a dafachronic acid (∆7-DAF). 25-OH, 25-hydroxycholesterol. C4 of the sterol nucleus is indicated by the red 4.
